2,3-epoxy-2,3-dihydrobenzoyl-CoA (3Z)-6-oxohex-3-enoyl-CoA-lyase (formate-forming)
KEGG reaction R09556

[Equation]
2,3-Epoxy-2,3-dihydrobenzoyl-CoA + 2 H2O <=> 3,4-Didehydroadipyl-CoA semialdehyde + Formate

[Compounds]
  H2O (C00001, H2O)
  Formate (C00058, CH2O2)
  3,4-Didehydroadipyl-CoA semialdehyde (C19683, C27H42N7O18P3S)
  2,3-Epoxy-2,3-dihydrobenzoyl-CoA (C19684, C28H40N7O18P3S)

[Substrate-product pairs]
  3,4-Didehydroadipyl-CoA semialdehyde / 2,3-Epoxy-2,3-dihydrobenzoyl-CoA (RC03426)

[Pathways]
  Benzoate degradation (map00362)

[Enzymes]
  2,3-epoxybenzoyl-CoA dihydrolase (EC 4.1.2.44)

[Orthologs]
  benzoyl-CoA-dihydrodiol lyase (boxC, K15513)

[Cross-references]
  RHEA: 48311
